Protein lipoylation via endogenous pathway in Ajellomyces capsulatus (strain H143) (Darling's disease fungus) (Histoplasma capsulatum)

Class: Protein modification

Sub-pathway: protein N(6)-(lipoyl)lysine from octanoyl-[acyl-carrier-protein]
Step 2 of 2: Lipoyl synthase, mitochondrial, gene HCDG_07601, UniProt C6HLY2, EC 2.8.1.8
  [[Fe-S] cluster scaffold protein carrying a second [4Fe-4S](2+) cluster] + N(6)-octanoyl-L-lysyl-[protein] + 2 oxidized [2Fe-2S]-[ferredoxin] + 2 S-adenosyl-L-methionine + 4 H(+) = [[Fe-S] cluster scaffold protein] + N(6)-[(R)-dihydrolipoyl]-L-lysyl-[protein] + 4 Fe(3+) + 2 hydrogen sulfide + 2 5'-deoxyadenosine + 2 L-methionine + 2 reduced [2Fe-2S]-[ferredoxin] [RHEA:16585]
  Cofactors: [4Fe-4S] cluster
  Location: Mitochondrion
  Function: Catalyzes the radical-mediated insertion of two sulfur atoms into the C-6 and C-8 positions of the octanoyl moiety bound to the lipoyl domains of lipoate-dependent enzymes, thereby converting the octanoylated domains into lipoylated derivatives.
  Evidence for the pathway: by sequence model
